Automatic matches of the figure's words to Homo sapiens gene names (unchecked): SOCS1, MIR297, SIRT1, SMAD3, SIRT3, SMAD4, MED1, TIMP2, RND3, TRAF6, CAPN1, MARCKS, CXCR4

Caption: Differentially expressed miRNAs in hepatic IRI. miRNAs that are upregulated in hepatic IRI are indicated by green upward arrow, whereas miRNAs that are downregulated in hepatic IRI are indicated by downward red arrow. miRNAs that regulate NF-kB signaling are connected to NF-kB. For instance, miR-450-5b, miR-370, miR-34, miR-497-5p, and miR-128-3p are upregulated and inhibit their targets, causing an activation of NF-kB pathway during IRI. Reversely, miR-146a, miR-194, and miR-142-3p are downregulated in IRI, and their corresponding targets are upregulated, resulting in activation of NF-kB pathway.
Paper: MicroRNAs: Novel Targets in Hepatic Ischemia–Reperfusion Injury. Holly Ingram, et al. Biomedicines. 2022 Apr;10(4):791. PMC9028838, F1
Pathway figure: MicroRNAs: Novel Targets in Hepatic Ischemia–Reperfusion Injury
